Relations of Homo sapiens WBP11P1 in Comparative Toxicogenomics Database, through Pathway Commons

WBP11P1 is affected by Resveratrol [PMID 23557933]; aflatoxin B1 [PMID 27153756].